Organism: Trichormus variabilis (strain ATCC 29413 / PCC 7937) (Anabaena variabilis)

Member: 1,4-dihydroxy-2-naphthoyl-CoA hydrolase, gene Ava_0397, UniProt Q3MG63, EC 3.1.2.28
  1,4-dihydroxy-2-naphthoyl-CoA + H2O = 1,4-dihydroxy-2-naphthoate + CoA + H(+) [RHEA:26309]
  Function: Catalyzes the hydrolysis of 1,4-dihydroxy-2-naphthoyl-CoA (DHNA-CoA) to 1,4-dihydroxy-2-naphthoate (DHNA), a reaction involved in phylloquinone (vitamin K1) biosynthesis.
  Evidence for the pathway: by sequence model
Member: 2-succinyl-5-enolpyruvyl-6-hydroxy-3-cyclohexene-1-carboxylate synthase, gene menD (Ava_4706), UniProt Q3M3Y3, EC 2.2.1.9
  isochorismate + 2-oxoglutarate + H(+) = 5-enolpyruvoyl-6-hydroxy-2-succinyl-cyclohex-3-ene-1-carboxylate + CO2 [RHEA:25593]
  Cofactors: Mg(2+), Mn(2+), thiamine diphosphate
  Evidence for the pathway: by sequence model
Member: 2-phytyl-1,4-naphtoquinone methyltransferase, gene menG (Ava_1422), UniProt Q3MD91, EC 2.1.1.329
  demethylphylloquinol + S-adenosyl-L-methionine = phylloquinol + S-adenosyl-L-homocysteine + H(+) [RHEA:40551]
  Function: Methyltransferase required for the conversion of 2-phytyl-1,4-beta-naphthoquinol to phylloquinol.
  Evidence for the pathway: by sequence model

Pathway: phylloquinone biosynthesis (cofactor biosynthesis) in Trichormus variabilis (strain ATCC 29413 / PCC 7937) (Anabaena variabilis).
